Reaction: ferruginol (MNXM53319) + 2 Reduced flavin (MNXM728242) + 2 O2 (MNXM735438) = 2 Flavin (MNXM729101) + sugiol (MNXM745657) + 3 H2O (WATER)
Not balanced or not checked.
Compounds:
- ferruginol (MNXM53319; chebi:78274), C20H30O, charge 0, SMILES CC(C)C1=C(O)C=C2C(=C1)CC[C@H]1C(C)(C)CCC[C@]21C
- Reduced flavin (MNXM728242; seedM:cpd21035), C12H11N4O2*, charge 0, SMILES [*]N1C2=CC(C)=C(C)C=C2NC2C(=O)NC(=O)N=C21
- O2 (MNXM735438; chebi:15379), O2, charge 0, SMILES O=O
- Flavin (MNXM729101; seedM:cpd11630), C12H9N4O2*, charge 0, SMILES [*]N1C2=CC(C)=C(C)C=C2N=C2C(=O)NC(=O)N=C21
- sugiol (MNXM745657; chebi:138961), C20H28O2, charge 0, SMILES CC(C)C1=CC2=C(C=C1O)[C@@]1(C)CCCC(C)(C)[C@@H]1CC2=O
- H2O (WATER; mnx:WATER), H2O, charge 0, SMILES [H]O[H]

The same reaction in each source database:
- ModelSEED: 2 O2 + Ferruginol + 2 Reduced flavin = 3 H2O + 2 H+ + 2 Flavin + 12-hydroxyabieta-8,11,13-trien-7-one

Names: sugiol synthase
EC numbers: 1.14.14.65 (sugiol synthase)
Source identifiers: ModelSEED rxn40730
MetaNetX MNXR183637
